fluorescein-methotrexate
Homo sapiens, Comparative Toxicogenomics Database, MeSH C103864

Interactions in context:
- Cyclosporine inhibits the reaction [SLCO1B1 protein results in increased uptake of fluorescein-methotrexate] (PMID 38280639)
- SLCO1B1 protein results in increased uptake of fluorescein-methotrexate (PMID 38280639)
- Cyclosporine inhibits the reaction [SLCO1B3 protein results in increased uptake of fluorescein-methotrexate] (PMID 38280639)
- SLCO1B3 protein results in increased uptake of fluorescein-methotrexate (PMID 38280639)
